retene
organism not stated, Comparative Toxicogenomics Database, MeSH C447880

Retene results in decreased activity of protein:
- PGR (PMID 22120849)

Interactions in context:
- retene binds to and results in increased activity of AHR protein (PMID 22120849)
- retene inhibits the reaction [Hydroxytestosterones results in increased activity of AHR protein] (PMID 22120849)
